Category: Proline rich and Gla domain containing
Organism: Homo sapiens
Source: HGNC, mainclass

Members (4):
PRRG1, PRRG2, PRRG3, PRRG4